OCEL1
Organism: Homo sapiens
Identifier: Q9H607
Protein name: Occludin/ELL domain-containing protein 1

Regulation collected from pathway and interaction resources:
- Binding partners, no direction known: APP [HINT, InnateDB; PMID 21244100, 21832049]

Intercellular roles and location: intracellular, tight junction